Reaction: NADH (MNXM10) + D-glucaro-1,5-lactone (MNXM18123) + H(+) (MNXM1) = D-glucuronate (MNXM1105765) + NAD(+) (MNXM8)
Mass and charge balanced.

The same reaction in each source database:
- KEGG: D-Glucuronate + NAD+ <=> D-Glucaro-1,5-lactone + NADH + H+

Names: D-glucuronate:NAD+ 1-oxidoreductase; uronate dehydrogenase
EC numbers: 1.1.1.203 (uronate dehydrogenase)
Source identifiers: KEGG R10842
MetaNetX MNXR114157
